SynGO synapse annotation of Adora2b
GO-CAM causal activity model. Organism: Mus musculus.
Rationale: The adenosine A2B receptor is a G-protein coupled receptor that is involved in the modulation of synaptic transmission. Application of the A2B agonist BAY 60-6583 did not modify basal synaptic transmission (Fig. 1c), but caused a decrease in the paired-pulse ratio in the Schaffer collateral - commissural pathway in the hippocampus (Fig. 1d). This effect was blocked by co-application of the "AB antagonist MRS1754 (Fig. 1e) and in A2B-KO mice (Fig. 1f).. Experimental description: Male C57/BL6 mice (10-12 weeks old) were obtained from Charles River (Barcelona, Spain) and A2BR-KO mice (Belikoff et al., 2011) were kindly donated
Gene products: Adora2b

Annotated activities:
1. activity of Adora2b [PMID 25704806]
   part of: presynaptic modulation of chemical synaptic transmission (occurs in Schaffer collateral - CA1 synapse) [PMID 25704806]

2. activity of Adora2b [PMID 25704806]
   part of: presynaptic modulation of chemical synaptic transmission (occurs in glutamatergic synapse (part of brain)) [PMID 25704806]